Relations of Homo sapiens LINC02188 in Comparative Toxicogenomics Database, through Pathway Commons

LINC02188 is affected by aflatoxin B1 [PMID 30157460]; benzo[e]pyrene [PMID 30157460]; bisphenol F [PMID 33476716]; methapyrilene [PMID 30157460].